STYX/FBXW7 axis participates in the development of endometrial cancer cell via Notch–mTOR signaling pathway
STYX/FBXW7 axis participates in the development of endometrial cancer cell via Notch–mTOR signaling pathway. Liheng Liu, et al. Biosci Rep. 2020 Apr 30;40(4):BSR20200057. PMC7167255, F7

. The model that FBXW7 participates the process of EC.

Candidate Homo sapiens genes, from OCR of the figure and alias matching: STYX, FBXW7, MTOR, BAX
